Prl7a2
Organism: Mus musculus
Protein name: Prolactin-7A2

Receptors in cell-cell communication lists:
- Prlr (Prolactin receptor): listed by CellTalkDB; PMID 28245452